Organism: Rhizobium meliloti (strain 1021) (Ensifer meliloti) (Sinorhizobium meliloti)

Sub-pathway: protoheme from protoporphyrin-IX
Step 1 of 1: Ferrochelatase, gene hemH (R02803), UniProt Q92M52, EC 4.98.1.1
  heme b + 2 H(+) = protoporphyrin IX + Fe(2+) [RHEA:22584]
  Location: Cytoplasm
  Function: Catalyzes the ferrous insertion into protoporphyrin IX.
  Evidence for the pathway: by sequence model

Pathway: protoheme biosynthesis (porphyrin-containing compound metabolism) in Rhizobium meliloti (strain 1021) (Ensifer meliloti) (Sinorhizobium meliloti).
